Protein complexes predicted from mass spectrometry experiments, hu.MAP 3.0, confidence level 3 of 6 (1 is the highest)
Organism: Homo sapiens

Complex 07760.1: ARPC1B, ARPC3, ARPC5, ARPC1A, ARPC5L
Complex 07761.1: HMOX1, LCP1, CRABP2, SERPINB5, STAT3, TREX2, FCGBP
Complex 07762.1: EML2, TUBB4A, TUBB, FAS, CAD, DNAJA1, ARL2, TUBB2A, CAPS, TUBB8, TTC5, TBCD, TUBB6, TUBA4B, TCP11L1
Complex 07763.1: RGPD1, RGPD2, NUTF2, RAN, NUSAP1
Complex 07764.1: XTBD1, XRN2, PHF8
Complex 07765.1: SRP19, PDZD11, DOK4
Complex 07766.1: NUP155, NUP35
Complex 07767.1: ARHGEF35, C16orf96, NKX2-5, GRB2, SOS2, ARHGEF5, CBLB, GAREM2, GLS2, ERRFI1
Complex 07768.1: THAP12, ZNF574, TSPYL1
Complex 07769.1: WTIP, TRIP6, EFL1
Complex 07770.1: DECR1, MRM1, HSD17B10
Complex 07771.1: OC90, GSTCD, FZD10
Complex 07772.1: PHACTR2, ACTA2, ACTBL2, LRRC20
Complex 07773.1: RNASEH1, C1QBP, LBR
Complex 07774.1: GLCE, HLA-DRA, HLA-DRB3, CHST9, GABRQ
Complex 07775.1: SEC24D, SEC24C, SEC23A, SEC23B, SEC23IP
Complex 07776.1: CFL1, CORO1A, DSTN, SYNPO, AFAP1, CORO1B, CORO1C
Complex 07777.1: AAK1, REPS2
Complex 07778.1: SLIT3, HOXC6, CCL3, EMX1, FOXM1, ENPP2, MON1B, FJX1, NDNF, PHF3, COL26A1, XTBD1, BEX4, HS3ST3B1
Complex 07779.1: P2RY10, HSD17B7, OCIAD2, ABHD17C, EPHX4, PLPP6, PYROXD2, GUF1, PIGX, GCDH, ORAI1, SGSM3, CLMN, SUGCT, AASS, TUBE1, GPR45
Complex 07780.1: IFIT2, PHACTR4
Complex 07781.1: GTPBP1, DEK, PDAP1, IFI16, DDX1, RTRAF, RTCB
Complex 07782.1: RPS19, SP110, ZNF236
Complex 07783.1: ALOXE3, THAP10
Complex 07784.1: HNRNPF, HNRNPH2, TARDBP
Complex 07785.1: MET, HLA-C, ADGRF1, NIPA1, ADGRG6, PIGX
Complex 07786.1: HNRNPL, ADARB1, SUGP2
Complex 07787.1: IGF2R, HSPA13
Complex 07788.1: MMP10, CLU, ADGRG6, GPAM
Complex 07789.1: UMPS, BSG, PRKDC, UBE3C, NUP93, NUP205, FANCI
Complex 07790.1: ENTREP3, RHBDD3
Complex 07791.1: GALR3, P23610, PEA15, RASA2
Complex 07792.1: ZBTB43, ZIC2, NAGK
Complex 07793.1: GAL, PITPNB, PITPNA, HSDL1
Complex 07794.1: FAM193A, FGF11
Complex 07795.1: UGT1A9, ESYT1, UGT1A7, UGT1A10, UGT1A8
Complex 07796.1: GP1BB, TMEM179B
Complex 07797.1: LRRTM2, SLITRK5, OGN, LRRTM3, NRROS, CNPY3
Complex 07798.1: WIZ, MIER2, CDYL2, XAGE3, ZNF462, EHMT2, ADNP, ZNF644, EHMT1, Q9UEU5
Complex 07799.1: GP5, CLN3, UBIAD1
